phycobiliprotein cysteine-84 phycobilin lyase
Rhea reaction RHEA:45504

Enzyme classification: EC 4.4.1.29, phycobiliprotein cysteine-84 phycobilin lyase
Equation: phycoerythrobilin-L-cysteinyl(84)-[C-phycoerythrin alpha-subunit] = apo-L-cysteinyl(84)-[C-phycoerythrin alpha-subunit] + (2R,3E)-phycoerythrobilin
Left side:
- phycoerythrobilin-L-cysteinyl(84)-[C-phycoerythrin alpha-subunit]: GENERIC:11243; reactive part S-3-[(2R)-phycoerythrobilin]-L-cysteine residue (CHEBI:85279, position 84)
Right side:
- apo-L-cysteinyl(84)-[C-phycoerythrin alpha-subunit]: GENERIC:11234; reactive part L-cysteine residue (CHEBI:29950, position 84)
- (2R,3E)-phycoerythrobilin [(3E)-phycoerythrobilin(2−)]: CHEBI:85276; formula C33H36N4O6, charge -2; SMILES C=CC1=C(C)[C@@H](Cc2[nH]c(/C=C3\N=C(/C=C4\NC(=O)[C@H](C)\C4=C/C)C(C)=C3CCC(=O)[O-])c(CCC(=O)[O-])c2C)NC1=O
Reaction SMILES (left to right): *N[C@@H](CS[C@@H](C)[C@@]1([H])/C(=C/C2=N/C(=C\C3=C(CCC(=O)[O-])C(C)=C(C[C@@]4([H])NC(=O)C(C=C)=C4C)N3)C(CCC(=O)[O-])=C2C)NC(=O)[C@@H]1C)C(*)=O>>*N[C@@H](CS)C(*)=O.[H][C@]1(CC2=C(C)C(CCC(=O)[O-])=C(/C=C3\N=C(/C=C4\NC(=O)[C@H](C)\C4=C/C)C(C)=C3CCC(=O)[O-])N2)NC(=O)C(C=C)=C1C
Status: approved, chemically balanced.
Cross-references: MetaCyc RXN-15997
Comment: The position Cys84 refers to the Anabaena sp. protein. In other organisms the number can vary slightly.

Enzymes curated in Swiss-Prot (6 proteins, 6 organisms):
- Gracilaria tenuistipitata var. liui (Red alga): cpcS, Chromophore lyase CpcS/CpeS homolog (Q6B8Q1; curator inference)
- Microchaete diplosiphon (Fremyella diplosiphon): cpeS, Probable phycoerythrobilin lyase CpeS (Q9ALZ8; curator inference; PMID:12067341)
- Nostoc sp. (strain PCC 7120 / SAG 25.82 / UTEX 2576): cpcS1, Phycocyanobilin lyase CpcS 1 (Q8YZ70; physiological direction right-to-left; curator inference; PMID:17726096)
- Porphyra purpurea (Red seaweed) (Ulva purpurea): cpcS, Chromophore lyase CpcS/CpeS homolog (P51235; curator inference)
- Pyropia yezoensis (Susabi-nori) (Porphyra yezoensis): cpcS, Chromophore lyase CpcS/CpeS homolog (Q1XDQ2; curator inference)
- Thermosynechococcus vestitus (strain NIES-2133 / IAM M-273 / BP-1): cpcS, Phycocyanobilin lyase CpcS (Q8DI91; physiological direction right-to-left; curator inference; PMID:24215428)

Literature: PMID:16452471, PMID:18199753, PMID:19864423, PMID:17726096
